One subsystem of OptFlux repository model iCM925, a genome-scale metabolic model of an organism that the file does not name: 18 reactions and 12 genes.

reaction | equation | compartment | EC | gene rule | PMID
4-amino-4-deoxychorismate synthase | chor + gln-L => 4adcho + glu-L | cytoplasm | 2.6.1.85 | Cbei_4119 or Cbei_4120 | -
4-aminobenzoate synthase | 4adcho => 4abz + h + pyr | cytoplasm | 4.1.3.38 | Cbei_4118 or Cbei_1111 | -
Dihydropteroate synthase | 2ahhmp + 4abz => dhpt + h2o | cytoplasm | - | Cbei_0206 | -
Dihydrofolate synthase | atp + dhpt + glu-L => adp + dhf + h + pi | cytoplasm | 6.3.2.12, 6.3.2.17 | Cbei_1784 | -
Dihydropteroate synthase | 2ahhmd + 4abz => dhpt + ppi | cytoplasm | 2.5.1.15 | Cbei_0206 | -
TetrahydrofolateL glutamate gamma ligase  ADP forming | atp + glu-L + thf <=> adp + h + pi + thfglu | cytoplasm | 6.3.2.17 | Cbei_1784 | -
Dihydroneopterin aldolase | dhnpt => 2ahhmp + gcald | cytoplasm | - | Cbei_0207 | -
2-amino-4-hydroxy-6-hydroxymethyldihydropteridine diphosphokinase | 2ahhmp + atp => 2ahhmd + amp + h | cytoplasm | - | Cbei_0207 | -
6,7-dihydropteridine reductase | dhbpt + h + nadh => nad + thbpt | cytoplasm | 1.5.1.34 | Cbei_0346 or Cbei_3057 | -
FOLR2x | fol + nadh => dhf + nad | cytoplasm | - | Cbei_4953 | -
GTP89H | gtp + h + h2o => faptp | cytoplasm | - | Cbei_2540 | -
FAPNTPDH | faptp + h2o => for + 2 h + ptp | cytoplasm | - | Cbei_2540 | -
Glutamate dehydrogenase | ptp => 25diamoxpyrm | cytoplasm | 1.4.1.2, 1.4.1.3, 1.4.1.4 | Cbei_2540 | -
AHDHPT | 25diamoxpyrm => ahdt + h2o | cytoplasm | - | Cbei_2540 | -
6-pyruvoyltetrahydropterin synthase | ahdt => 6pthp + pppi | cytoplasm | 4.2.3.12 | Cbei_2538 | -
GTP cyclohydrolase I | gtp + h2o => ahdt + for + h | cytoplasm | 3.5.4.16 | Cbei_2540 | -
THFORx | fol + h + 2 nadh => 2 nad + thf | cytoplasm | - | Cbei_4953 | -
THFORy | fol + h + 2 nadph => 2 nadp + thf | cytoplasm | - | Cbei_4953 | -

Genes: Cbei_4118, Cbei_1111, Cbei_4119, Cbei_4120, Cbei_2540, Cbei_1784, Cbei_0207, Cbei_0346, Cbei_3057, Cbei_0206, Cbei_4953, Cbei_2538

Subsystem: Folate biosynthesis